# Template5MB9 Predicted Metabolism Pathway (PW176514)

Organism: Homo sapiens
Category: Metabolic

## Description
Metabolites of Template5MB9 are predicted with biotransformer.

## Proteins
Cytochrome P450 3A4 (CYP3A4, P08684); Cytochrome P450 1A2 (CYP1A2, P05177)

## Compounds and other labels in the diagram
Liver; Midodrine; Pentazocine; Sildenafil

## References
PMID 35536252